Automatic matches of the figure's words to Homo sapiens gene names (unchecked): VCAM1, CIC, AHR

Caption: Effects of TRP metabolites on circulating tumor cells (CTCs). 3-HAA—3-hydroxyanthranilic acid; AhR—aryl hydrocarbon receptor; CTC—circulating tumor cell; KYN—kynurenine; VCAM-1—vascular cell adhesion molecule-1.
Paper: Not Only Immune Escape—The Confusing Role of the TRP Metabolic Pathway in Carcinogenesis. Iwona Kwiatkowska, et al. Cancers (Basel). 2021 Jun;13(11):2667. PMC8198784, F3
Pathway figure: Not Only Immune Escape—The Confusing Role of the TRP Metabolic Pathway in Carcinogenesis
